TEAD1 (TEA domain transcription factor 1)
Homo sapiens, HTRIdb

Content: experimentally verified transcription factor binding to human genes, grouped by technique and paper

Chromatin Immunoprecipitation, PMID 17909009 (1):
- MSLN (mesothelin)
